Ligand: Col1a1
Organism: Mus musculus
Protein name: Collagen alpha-1(I) chain

Receptors in cell-cell communication lists:
- Cd44 (CD44 antigen): listed by Baccin 2020, Cain 2020, CellChatDB v2, CellTalkDB, ConnectomeDB2025, LIANA mouse consensus, NicheNet v1, Skelly 2018; COLLAGEN signalling; ecm-receptor; KEGG: mmu04512; inferred from the human pair; ecm ligand; curators' verdict: correct; PMID 1730766, 1730778
- Ddr1 (Epithelial discoidin domain-containing receptor 1): listed by Baccin 2020, Cain 2020, ConnectomeDB2025, LIANA mouse consensus, NicheNet v1, OmniPath ligrecextra, Skelly 2018; inferred from the human pair; stimulation; ecm ligand; curators' verdict: correct; PMID 16440311, 9659899, 9659900, 16626936, 17318226, 21815193, 21421911
- Ddr2 (Discoidin domain-containing receptor 2): listed by Baccin 2020, Cain 2020, ConnectomeDB2025, LIANA mouse consensus, NicheNet v1, OmniPath ligrecextra, Skelly 2018; inferred from the human pair; stimulation; ecm ligand; curators' verdict: correct; PMID 12611880, 9659899, 9659900, 16884738, 16626936, 17318226
- Cd93 (Complement component C1q receptor): listed by Baccin 2020, Cain 2020, CellTalkDB, LIANA mouse consensus, OmniPath ligrecextra, Skelly 2018; ecm ligand; curators' verdict: correct; PMID 1377218, 16189514
- Itgb1 (Integrin beta-1): listed by Cain 2020, CellTalkDB, ConnectomeDB2025, NicheNet v1, OmniPath ligrecextra, Skelly 2018; inferred from the human pair; stimulation; PMID 9669995, 10464311, 31987794, 7688313, 7716514
- Cd36 (Platelet glycoprotein 4): listed by Baccin 2020, LIANA mouse consensus, NicheNet v1, OmniPath ligrecextra, Skelly 2018; predicted; ecm ligand; curators' verdict: correct; PMID 2468670
- Itga1 (Integrin alpha-1): listed by Cain 2020, ConnectomeDB2025, NicheNet v1, OmniPath ligrecextra, Skelly 2018; inferred from the human pair; PMID 16043429, 10617582, 10464311
- Itga2 (Integrin alpha-2): listed by Cain 2020, ConnectomeDB2025, NicheNet v1, OmniPath ligrecextra, Skelly 2018; inferred from the human pair; stimulation; PMID 16043429, 33026975, 7688313, 11856343, 11359786, 2156854, 10617582
- Itga5 (Integrin alpha-5): listed by Cain 2020, LIANA mouse consensus, NicheNet v1, OmniPath ligrecextra, Skelly 2018; predicted; stimulation; PMID 1693626, 16189514
- Itgav (Integrin alpha-V): listed by Cain 2020, ConnectomeDB2025, NicheNet v1, OmniPath ligrecextra, Skelly 2018; inferred from the human pair; stimulation; PMID 1693626
- Flt4 (Vascular endothelial growth factor receptor 3): listed by Cain 2020, LIANA mouse consensus, OmniPath ligrecextra, Skelly 2018; PMID 32196115
- Gp6 (Platelet glycoprotein VI): listed by CellChatDB v2, ConnectomeDB2025, LIANA mouse consensus, NicheNet v1; COLLAGEN signalling; ecm-receptor; KEGG: mmu04512; inferred from the human pair; PMID 10961879
- Itga11 (Integrin alpha-11): listed by Cain 2020, ConnectomeDB2025, NicheNet v1, Skelly 2018; inferred from the human pair; PMID 10464311
- Sdc1 (Syndecan-1): listed by CellChatDB v2, LIANA mouse consensus, NicheNet v1, OmniPath ligrecextra; COLLAGEN signalling; ecm-receptor; KEGG: mmu04512; stimulation; PMID 1969657
- Tmprss6 (Transmembrane protease serine 6): listed by Baccin 2020, Cain 2020, OmniPath ligrecextra, Skelly 2018; ecm ligand; curators' verdict: not expressed; PMID 12149247, 16189514
- Itga1+Itgb1: listed by CellChatDB v2, LIANA mouse consensus; COLLAGEN signalling; ecm-receptor; KEGG: mmu04512
- Itga10+Itgb1: listed by CellChatDB v2, LIANA mouse consensus; COLLAGEN signalling; ecm-receptor; KEGG: mmu04512
- Itga11+Itgb1: listed by CellChatDB v2, LIANA mouse consensus; COLLAGEN signalling; ecm-receptor; KEGG: mmu04512
- Itga2+Itgb1: listed by CellChatDB v2, LIANA mouse consensus; COLLAGEN signalling; ecm-receptor; KEGG: mmu04512
- Itga3+Itgb1: listed by CellChatDB v2, LIANA mouse consensus; COLLAGEN signalling; ecm-receptor; KEGG: mmu04512
- Itga9+Itgb1: listed by CellChatDB v2, LIANA mouse consensus; COLLAGEN signalling; ecm-receptor; KEGG: mmu04512
- Itgav+Itgb8: listed by CellChatDB v2, LIANA mouse consensus; COLLAGEN signalling; ecm-receptor; KEGG: mmu04512
- Sdc4 (Syndecan-4): listed by CellChatDB v2, OmniPath ligrecextra; COLLAGEN signalling; ecm-receptor; KEGG: mmu04512; stimulation
- A0A0B4J1F0: listed by OmniPath ligrecextra; stimulation; PMID 7688313, 10464311, 11856343, 2156854, 11359786
- A2APM2: listed by OmniPath ligrecextra; stimulation; PMID 1730778, 16189514
- Itga10: listed by NicheNet v1
- Itga10+Itgb2: listed by Baccin 2020; ecm ligand; curators' verdict: correct; PMID 26857815
- Itga3 (Integrin alpha-3): listed by NicheNet v1
- Itga9 (Integrin alpha-9): listed by NicheNet v1
- Itgb8 (Integrin beta-8): listed by NicheNet v1
- Lair1 (Leukocyte-associated immunoglobulin-like receptor 1): listed by ConnectomeDB2025; inferred from the human pair; PMID 16754721
- Mag (Myelin-associated glycoprotein): listed by NicheNet v1; predicted
- Mmp2 (72 kDa type IV collagenase): listed by Ding 2016
- Oscar (Osteoclast-associated immunoglobulin-like receptor): listed by ConnectomeDB2025; inferred from the human pair; PMID 21841309
- Scarb1 (Scavenger receptor class B member 1): listed by Cain 2020